NAD AND THE AGING PROCESS: ROLE IN LIFE, DEATH AND EVERYTHING IN BETWEEN
NAD AND THE AGING PROCESS: ROLE IN LIFE, DEATH AND EVERYTHING IN BETWEEN. Claudia C.S. Chini, et al. Mol Cell Endocrinol. ;455:62-74. PMC5419884, F3

On the upper left side of the figure is the simplified scheme of the de novo NAD synthetic pathway. On the left-lower part of the figure is the savage pathway and the interconversion of nicotinamide mononucleotide (NMN) and nicotinamide riboside (NR). On the center and lower part of the figure are the mechanisms of degradation of NAD including CD38, PARPs, and SIRTUINs. On the upper right are the phosphorylation of NAD to NADP and the conversion of NADP to NAADP. Also on the upper right are the oxireduction reactions of NAD-NADH and NADP-NADH. On the lower portion of the figure is the metabolism of nicotinamide (NAM) via salvage pathway and (lower-right) via methylation. All of the abbreviations for metabolites and enzymes are found on the text.
